EC 4.1.2.58: 2-dehydro-3,6-dideoxy-6-sulfogluconate aldolase

Other names: KDSG aldolase
Class: Lyases (EC 4.-.-.-) > Carbon-carbon lyases (EC 4.1.-.-) > Aldehyde-lyases (EC 4.1.2.-)
Reaction catalysed:
- 2-dehydro-3,6-dideoxy-6-sulfo-D-gluconate = (2S)-3-sulfolactaldehyde + pyruvate
Rhea reactions: 2-dehydro-3,6-dideoxy-6-sulfo-D-gluconate = (2S)-3-sulfolactaldehyde + pyruvate (RHEA:47924)
Comments:
- The enzyme, characterized from the bacterium Pseudomonas putida SQ1, participates in a sulfoquinovose degradation pathway.
Cofactors recorded on its proteins: a divalent metal cation (1)

Swiss-Prot proteins (1 in 1 organisms):
- Pseudomonas putida (Arthrobacter siderocapsulatus): PpSQ1_00455 (P0DOV8)
